Transport, ER membrane to lipid particle in Yarrowia lipolytica
Subsystem of iYali, a genome-scale metabolic model of Yarrowia lipolytica. It holds 6 reactions.

1. TAG transport, ER membrane-lipid particle (y103685)
   triglyceride [endoplasmic reticulum membrane] <=> triglyceride [lipid particle]
   Note: Collapsed lipid metabolism

2. phosphatidylcholine transport, ER membrane-lipid particle (y103731)
   phosphatidylcholine [endoplasmic reticulum membrane] <=> phosphatidylcholine [lipid particle]
   Note: Collapsed lipid metabolism

3. phosphatidylethanolamine transport, ER membrane-lipid particle (y103739)
   phosphatidylethanolamine [endoplasmic reticulum membrane] <=> phosphatidylethanolamine [lipid particle]
   Note: Collapsed lipid metabolism

4. 1-acylglycerophosphocholine transport, ER membrane-lipid particle (y103747)
   1-acylglycerophosphocholine [endoplasmic reticulum membrane] <=> 1-acylglycerophosphocholine [lipid particle]
   Note: Collapsed lipid metabolism

5. 1-acylglycerophosphoethanolamine transport, ER membrane-lipid particle (y103751)
   1-acylglycerophosphoethanolamine [endoplasmic reticulum membrane] <=> 1-acylglycerophosphoethanolamine [lipid particle]
   Note: Collapsed lipid metabolism

6. phosphatidate transport, lipid particle-ER membrane (y103755)
   phosphatidate [lipid particle] <=> phosphatidate [endoplasmic reticulum membrane]
   Note: Collapsed lipid metabolism